Candidate Homo sapiens genes, from OCR of the figure and alias matching: HDAC9, HDAC1, HDAC2, HDAC3, HDAC8, HDAC4, HDAC5, HDAC7, HDAC6, HDAC10, SIRT1, SIRT2, SIRT3, SIRT4, SIRT5, SIRT6, SIRT7, HDAC11, IRF6, FFAR3, FFAR2, TLR4, IDO1, CRH, POMC, CD36, FAT1

Caption: Gut-brain axis as a connection between epilepsy and obesity. 1. In epilepsy, intestinal dysbiosis is present, with lower microbial diversity of beneficial genera and a higher prevalence of pro-inflammatory taxa. 2. Microbial dysbiosis induces systemic inflammation and compromises the intestinal barrier, allowing bacterial endotoxins such as LPS to enter the bloodstream. 3. Circulating LPS activates TLR4 receptor signaling in endothelial cells (BBB), leading to a decrease in tight junction proteins, which facilitates infiltration of immune cells into the CNS. 4. Activation of TLR4 receptor signaling by LPS in microglia and astrocytes leads to the synthesis of pro-inflammatory cytokines, perpetuating neuroinflammation. 5. In obesity and epilepsy, the synthesis of SCFA such as butyrate, propionate, and acetate is significantly reduced, leading to: a. Reduction in its inhibitory function of histone deacetylases (HDAC), which decreases the transcription of neuroprotective and anti-inflammatory genes. b. Reduced activation of GPR41 and GPR43 receptors in enterocytes, preventing key signaling pathways in gut-brain communication, and consequently reducing neuronal survival. c. The altered signaling of SCFA decreases the expression of PGC-1α, interfering with mitochondrial biogenesis and oxidative metabolism by decreasing oxidative phosphorylation and increasing ROS production, ultimately perpetuating oxidative stress. d. Furthermore, the decrease in microbial metabolites leads to lower brain-derived neurotrophic factor (BDNF) expression, resulting in reduced synaptic plasticity. 6. Microbial dysbiosis promotes an imbalance in neurotransmitter production towards an excitatory predominance, with decreased GABA synthesis and increased glutamatergic activity 7. In obesity and epilepsy, vagal tone is reduced, decreasing parasympathetic control and the cholinergic anti-inflammatory reflex. 8. Dysautonomia increases activation of the HPA axis, leading to cortisol secretion. Chronic dysregulation of this axis exacerbates visceral fat accumulation, insulin resistance, and increased cytokine release. 9. In microbial dysbiosis and inflammatory states, enterocytes and immune cells produce excess IDO, promoting the diversion of tryptophan metabolism from serotonin synthesis to kynurenine biosynthesis. 10. The neuroactive metabolites quinolinic acid and kynurenic acid cross the blood-brain barrier and influence glutamatergic transmission. Quinoline acid acts as an NMDA receptor agonist. Decreased serotonin levels lead to depressive and cognitive symptoms. 11. Adipokines (ghrelin, leptin, adiponectin) regulate the gut-brain axis (GBA). 12. Ketogenic diet modulates the intestinal microbiota. Created in BioRender. downward arrows (↓) indicate decreased expression, activity, or downregulation. Created in BioRender. Carpinteyro, S. (2026) https://BioRender.com/jntugks (accessed on 23 March 2026)
Paper: The Hidden Metabolic Roots of Epilepsy. Carmen Rubio, et al. Biomedicines. 2026 Apr;14(4). PMC13113497, F4
Pathway figure: Gut-brain axis as a connection between epilepsy and obesity
